Reaction class: C5a-C6a:C6a+*-*+O6a:C1b+O5a-C1b+O6a
KEGG reaction class RC00866 (atom-type changes at the reaction centre, the different atoms and the matched atoms)

## Substrate-product pairs
Indolepyruvate / Indole-3-acetate
4-Hydroxyphenylacetate / 3-(4-Hydroxyphenyl)pyruvate
(R)-2-Methylmalate / Parapyruvate
5-Acetamidopentanoate / 6-Acetamido-2-oxohexanoate
(7R)-7-(5-Carboxy-5-oxopentanoyl)aminocephalosporinate / (7R)-7-(4-Carboxybutanamido)cephalosporanate

## Reactions
2 3-(4-Hydroxyphenyl)pyruvate + Oxygen <=> 2 4-Hydroxyphenylacetate + 2 CO2 (R00042)
(R)-2-Methylmalate + CO2 <=> Parapyruvate + H2O (R03995)
5-Acetamidopentanoate + NADH + H+ + CO2 <=> 6-Acetamido-2-oxohexanoate + NAD+ + H2O (R04142)
(7R)-7-(5-Carboxy-5-oxopentanoyl)aminocephalosporinate + Hydrogen peroxide <=> (7R)-7-(4-Carboxybutanamido)cephalosporanate + CO2 + H2O (R07401)
Indolepyruvate + NADPH + H+ + Oxygen <=> Indole-3-acetate + NADP+ + H2O + CO2 (R10181)

## Pathways
Lysine degradation (rn00310)
Penicillin and cephalosporin biosynthesis (rn00311)
Tyrosine metabolism (rn00350)
Tryptophan metabolism (rn00380)
C5-Branched dibasic acid metabolism (rn00660)
Metabolic pathways (rn01100)
Biosynthesis of secondary metabolites (rn01110)

## Orthologs
indole-3-pyruvate monooxygenase [EC:1.14.13.168] (K11816)
